PIM1 inhibits the innate immune response by promoting cytosolic retention of GBP1 (Human).
GO-CAM causal activity model. Organism: Homo sapiens.
Gene products: GBP1, PIM1, SFN

Activities:
1. protein serine/threonine kinase activity, enabled by PIM1 [PMID 37797010]
   input: GBP1 [PMID 37797010]
   part of: negative regulation of innate immune response (part of cellular response to type II interferon) [PMID 37797010]
   directly positively regulates (+) step 2 (SFN protein sequestering activity) [PMID 37797010]

2. protein sequestering activity, enabled by SFN [PMID 37797010]
   input: GBP1 [PMID 37797010]
   occurs in: cytosol [PMID 37797010]
   part of: negative regulation of innate immune response [PMID 37797010]
   directly negatively regulates (-) step 3 (GBP1 GTPase activity) [PMID 37797010]

3. GTPase activity, enabled by GBP1 [PMID 29144452]
   occurs in: cytoplasmic vesicle [PMID 29144452]
   part of: cytolysis in another organism (part of non-canonical inflammasome complex assembly (part of defense response to bacterium)) [PMID 31268602]